Exemplar of student‐generated concept cartoon illustrating the extrinsic apoptosis signaling pathway
Cartooning in Biological Learning. Soukaina Bahsoun, et al. Biochem Mol Biol Educ. 2026 Feb 25;54(2). PMC13022473, F12

Exemplar of student‐generated concept cartoon illustrating the extrinsic apoptosis signaling pathway. An infected cell is represented by a marked house to indicate the presence of plague, the molecular components (adaptor proteins, caspase 8 and caspase 3) and their recruitment are represented by a series of calls to plague officials. Apoptosis itself is represented by a fire as an indication of an old practice where contaminated belongings and sometimes houses were burnt to stop plague spread

Automatic matches of the figure's words to Homo sapiens gene names (unchecked): FAS, CAPS, TRADD, TRAF2, FADD, AN
